One lipid class (a kind of Globoside GalGalGalGb3Cer), from SwissLipids.
SMILES: [C@@H]1([C@@H]([C@H]([C@@H]([C@H](O1)CO)O[C@H]2[C@@H]([C@H]([C@H]([C@H](O2)CO)O[C@@H]3[C@@H]([C@H]([C@H]([C@H](O3)CO)O)O[C@@H]4[C@@H]([C@H]([C@H]([C@H](O4)CO)O)O[C@@H]5[C@@H]([C@H]([C@H]([C@H](O5)CO)O)O[C@@H]6[C@@H]([C@H]([C@H]([C@H](O6)CO)O)O)O)O)O)O)O)O)O)O)OC[C@@H]([C@@H](/C=C/CCCCCCCCCCCCC)O)NC(=O)*

Name of this entry: Globoside GalGalGalGb3Cer (d18:1(4E)).